Target: KAT6B
Organism: Homo sapiens
Identifier: Q8WYB5
Protein name: Histone acetyltransferase KAT6B

Regulation collected from pathway and interaction resources:
1. FOXP3 (Forkhead box protein P3) regulates transcription of KAT6B [HTRIdb; PMID 20554955]
2. PGR (Progesterone receptor) induces transcription of KAT6B [HTRI, HTRIdb, DoRothEA confidence D; PMID 20034404]
3. Binding partners, no direction known: ATN1 [HPRD, SPIKE; PMID 16713569]; RUNX1 [HPRD, SPIKE; PMID 11965546, 16713569]

Intercellular roles and location: intracellular, receptor